MetaCyc pathway: staurosporine biosynthesis

11 reactions in ModelSEED biochemistry, ordered through shared intermediates.

1. rxn21218 | RXN-10922.c | O2 + L-Tryptophan => H2O2 + 2-imino-3-(indol-3-yl)propanoate | EC 1.4.3.-, 1.4.3.23
2. rxn48071 | unnamed reaction | H2O2 + 2 2-imino-3-(indol-3-yl)propanoate => 2 H2O + N-[2-(carboxylatoamino)-1,2-bis(1H-indol-3-yl)ethyl]carbamate
3. rxn21220 | RXN-10924.c | 3 NADH + 2 O2 + 3 H+ + chromopyrrolate => 3 H2O + 3 NAD + 2 CO2 + K-252c
4. rxn21228 | RXN-10931.c | dTDP-L-ristosamine + K-252c <=> H+ + dTDP + holyrine A | dG'0 -4.8 +/- 0.7 kcal/mol (eQuilibrator)
5. rxn21229 | RXN-10932.c | O2 + 2 H+ + holyrine A => H2O + holyrine B
6. rxn21227 | RXN-10930.c | holyrine B => H2O + 3'-O-demethyl-4'-N-demethyl-staurosporine
7. rxn21226 | RXN-10929.c | S-Adenosyl-L-methionine + 3'-O-demethyl-4'-N-demethyl-staurosporine <=> S-Adenosyl-homocysteine + H+ + 3'-Demethylstaurosporine
8. rxn04010 | S-adenosyl-L-methionine:3'-demethylstaurosporine O-methyltransferase | S-Adenosyl-L-methionine + 3'-Demethylstaurosporine <=> S-Adenosyl-homocysteine + H+ + Staurosporine | EC 2.1.1.139
9. rxn41038 | unnamed reaction | NH3 + H+ + chromopyrrolate => N-[2-(carboxylatoamino)-1,2-bis(1H-indol-3-yl)ethyl]carbamate
10. rxn48222 | unnamed reaction | 2 NADH + 2 O2 + 4 H+ + chromopyrrolate => 3 H2O + 2 NAD + 2 CO2 + K-252c
11. rxn44187 | unnamed reaction | O2 + holyrine A + Donor-H2 <=> H2O + Acceptor + holyrine B

Classes: Antibiotic Biosynthesis; Secondary Metabolite Biosynthesis